LPS lipid A biosynthesis in Vibrio vulnificus (strain YJ016)

Class: Bacterial outer membrane biogenesis

Member: Bifunctional protein GlmU, gene glmU (VV3249), UniProt Q7MGI2, EC 2.7.7.23, 2.3.1.157
  alpha-D-glucosamine 1-phosphate + acetyl-CoA = N-acetyl-alpha-D-glucosamine 1-phosphate + CoA + H(+) [RHEA:13725]
  N-acetyl-alpha-D-glucosamine 1-phosphate + UTP + H(+) = UDP-N-acetyl-alpha-D-glucosamine + diphosphate [RHEA:13509]
  Cofactors: Mg(2+)
  Location: Cytoplasm
  Function: Catalyzes the last two sequential reactions in the de novo biosynthetic pathway for UDP-N-acetylglucosamine (UDP-GlcNAc). The C-terminal domain catalyzes the transfer of acetyl group from acetyl coenzyme A to glucosamine-1-phosphate (GlcN-1-P) to produce N-acetylglucosamine-1-phosphate (GlcNAc-1-P), which is converted into UDP-GlcNAc by the transfer of uridine 5-monophosphate (from uridine 5-triphosphate), a reaction catalyzed by the N-terminal domain.
  Evidence for the pathway: by sequence model
Member: Lipid-A-disaccharide synthase, gene lpxB (VV2544), UniProt Q7MIH2, EC 2.4.1.182
  a lipid X + a UDP-2-N,3-O-bis[(3R)-3-hydroxyacyl]-alpha-D-glucosamine = a lipid A disaccharide + UDP + H(+) [RHEA:67828]
  Evidence for the pathway: by sequence model
Member: UDP-3-O-acylglucosamine N-acyltransferase, gene lpxD (VV2547), UniProt Q7MIH0, EC 2.3.1.191
  a UDP-3-O-[(3R)-3-hydroxyacyl]-alpha-D-glucosamine + a (3R)-hydroxyacyl-[ACP] = a UDP-2-N,3-O-bis[(3R)-3-hydroxyacyl]-alpha-D-glucosamine + holo-[ACP] + H(+) [RHEA:53836]
  Function: Catalyzes the N-acylation of UDP-3-O-acylglucosamine using 3-hydroxyacyl-ACP as the acyl donor. Is involved in the biosynthesis of lipid A, a phosphorylated glycolipid that anchors the lipopolysaccharide to the outer membrane of the cell.
  Evidence for the pathway: by sequence model
